MNXR95397: Acyl-(acyl carrier protein):phosphate acyltransferase (C14:1)

Reaction: Tetradecanoyl-phosphate (n-C14:1) + acyl carrier protein = Cis-tetradec-7-enoyl-[acyl-carrier protein] (n-C14:1) + phosphate
Not balanced or not checked.

The same reaction in each source database:
- BiGG ACPPAT141 (Acyl-(acyl carrier protein):phosphate acyltransferase (C14:1)): Acyl carrier protein + Tetradecanoyl-phosphate (n-C14:1) = H+ + Phosphate + Cis-tetradec-7-enoyl-[acyl-carrier protein] (n-C14:1)
